A mathematical model

Component cell
  values: V = -85.7197 millivolt, stim_start = 100 millisecond, stim_period = 1000 millisecond, stim_duration = 5 millisecond, stim_amplitude = 9.5 microA per microF
  i_Stim = {-stim_amplitude if time - floor(time / stim_period) * stim_period >= stim_start and time - floor(time / stim_period) * stim_period <= stim_start + stim_duration; otherwise 0}
  d(V)/dtime = -(i_Na + i_Nab + i_NaK + i_Kr + i_Ks + i_tos + i_tof + i_K1 + i_Kp + i_NaCa + i_Cl_Ca + i_Clb + i_CaL + i_Cab + i_Cap + i_Stim)
Component model_parameters
  values: Ko = 5.4 millimolar, Nao = 140 millimolar, Cao = 1.8 millimolar, Clo = 150 millimolar, Ki = 135 millimolar, Mgi = 1 millimolar, Mgo = 1 millimolar, Cli = 15 millimolar, R = 8314.3 joule per kilomole kelvin, T = 310 kelvin, F = 96486.7 coulomb per mole, Cm_per_area = 2e-06 farad per cm2, cell_length = 100 micrometre, cell_radius = 10.25 micrometre, jct_radius = 0.16 micrometre, jct_depth = 0.015 micrometre, SL_depth = 0.045 micrometre
  Cm = Cm_per_area * 2 * cell_radius / 10000 * pi * cell_length / 10000
  Vol_Cell = 3.14159 * (cell_radius / 1000)^2 * cell_length / 1000^3
  Vol_SR = 0.035 * Vol_Cell
  Vol_SL = 0.02 * Vol_Cell
  Vol_jct = 0.00051 * Vol_Cell
  Vol_cytosol = 0.65 * Vol_Cell
  Vol_mito = Vol_Cell - (Vol_SR + Vol_SL + Vol_jct + Vol_cytosol)
Component reversal_potentials
  E_Na_jct = R * T / F * ln(Nao / Na_jct)
  E_Na_SL = R * T / F * ln(Nao / Na_SL)
  E_Ca_jct = R * T / (2 * F) * ln(Cao / Ca_jct)
  E_Ca_SL = R * T / (2 * F) * ln(Cao / Ca_SL)
  E_K = R * T / F * ln(Ko / Ki)
  E_Cl = (-R) * T / F * ln(Clo / Cli)
Component INa
  values: G_INa = 16 milliS per microF, Fx_Na_jct = 0.11, Fx_Na_SL = 0.89
  openProb = m^3 * h * j
  i_Na_jct = Fx_Na_jct * G_INa * openProb * (V - E_Na_jct)
  i_Na_SL = Fx_Na_SL * G_INa * openProb * (V - E_Na_SL)
  i_Na = i_Na_jct + i_Na_SL
Component INa_h_gate
  values: h = 0.98714
  alpha_h = {0.135 * exp((80 + V) / (-6.8)) if V < -40; otherwise 0}
  beta_h = {3.56 * exp(0.079 * V) + 310000 * exp(0.35 * V) if V < -40; otherwise 1 / (0.13 * (1 + exp((V + 10.66) / (-11.1))))}
  tau_h = 1 / (alpha_h + beta_h)
  h_infinity = alpha_h / (alpha_h + beta_h)
  d(h)/dtime = (h_infinity - h) / tau_h
Component INa_j_gate
  values: j = 0.991823
  alpha_j = {((-127140) * exp(0.2444 * V) - 3.474e-05 * exp((-0.04391) * V)) * (V + 37.78) / 1 / (1 + exp(0.311 * (V + 79.23))) if V < -40; otherwise 0}
  beta_j = {0.1212 * exp((-0.01052) * V) / (1 + exp((-0.1378) * (V + 40.14))) if V < -40; otherwise 0.3 * exp((-2.535e-07) * V) / (1 + exp((-0.1) * (V + 32)))}
  tau_j = 1 / (alpha_j + beta_j)
  j_infinity = alpha_j / (alpha_j + beta_j)
  d(j)/dtime = (j_infinity - j) / tau_j
Component INa_m_gate
  values: m = 0.00137069
  alpha_m = 0.32 * (V + 47.13) / 1 / (1 - exp((-0.1) * (V + 47.13)))
  beta_m = 0.08 * exp((-V) / 11)
  tau_m = 1 / (alpha_m + beta_m)
  m_infinity = alpha_m / (alpha_m + beta_m)
  d(m)/dtime = (m_infinity - m) / tau_m
Component INab
  values: G_NaBk = 0.000297 milliS per microF, Fx_NaBk_jct = 0.11, Fx_NaBk_SL = 0.89
  i_Nab_jct = Fx_NaBk_jct * G_NaBk * (V - E_Na_jct)
  i_Nab_SL = Fx_NaBk_SL * G_NaBk * (V - E_Na_SL)
  i_Nab = i_Nab_jct + i_Nab_SL
Component INaK
  values: Q10_NaK = 1.63, H_NaK = 4, Q10_Km_Nai = 1.49, Km_Nai = 11 millimolar, Km_Ko = 1.5 millimolar, I_NaK_max = 1.91 microA per microF, Fx_NaK_jct = 0.11, Fx_NaK_SL = 0.89
  Q_NaK = Q10_NaK^((T - 310) / 10)
  Q_Km_Nai = Q10_Km_Nai^((T - 310) / 10)
  sigma = (exp(Nao / 67.3) - 1) / 7
  f_NaK = 1 / (1 + 0.1245 * exp((-0.1) * V * F / (R * T)) + 0.0365 * sigma * exp((-V) * F / (R * T)))
  i_NaK_jct = Fx_NaK_jct * Q_NaK * I_NaK_max * f_NaK / (1 + (Q_Km_Nai * Km_Nai / Na_jct)^H_NaK) * Ko / (Ko + Km_Ko)
  i_NaK_SL = Fx_NaK_SL * Q_NaK * I_NaK_max * f_NaK / (1 + (Q_Km_Nai * Km_Nai / Na_SL)^H_NaK) * Ko / (Ko + Km_Ko)
  i_NaK = i_NaK_jct + i_NaK_SL
Component IKr
  G_IKr = 0.03 * sqrt(Ko / 5.4)
  i_Kr = G_IKr * Xr * Rr * (V - E_K)
Component IKr_Xr_gate
  values: Xr = 0.00847155
  d(Xr)/dtime = (Xr_infinity - Xr) / tau_Xr
  Xr_infinity = 1 / (1 + exp((-(50 + V)) / 7.5))
  tau_Xr = 1 / (0.00138 * (V + 7) / (1 - exp((-0.123) * (V + 7))) + 0.00061 * (V + 10) / (exp(0.145 * (V + 10)) - 1))
Component IKr_Rr_gate
  Rr = 1 / (1 + exp((33 + V) / 22.4))
Component IKs
  values: Fx_Ks_jct = 0.11, Fx_Ks_SL = 0.89, pKNa = 0.01833
  pCa_jct = -log10(Ca_jct / 1 + 3)
  pCa_SL = -log10(Ca_SL / 1 + 3)
  G_Ks_jct = 0.07 * (0.057 + 0.19 / (1 + exp(-7.2 + pCa_jct / 0.6)))
  G_Ks_SL = 0.07 * (0.057 + 0.19 / (1 + exp(-7.2 + pCa_SL / 0.6)))
  E_Ks_jct = R * T / F * ln((Ko + pKNa * Nao) / (Ki + pKNa * Na_jct))
  E_Ks_SL = R * T / F * ln((Ko + pKNa * Nao) / (Ki + pKNa * Na_SL))
  E_Ks = R * T / F * ln((Ko + pKNa * Nao) / (Ki + pKNa * Nai))
  i_Ks_jct = Fx_Ks_jct * G_Ks_jct * Xs^2 * (V - E_Ks)
  i_Ks_SL = Fx_Ks_SL * G_Ks_SL * Xs^2 * (V - E_Ks)
  i_Ks = i_Ks_jct + i_Ks_SL
Component IKs_Xs_gate
  values: Xs = 0.00687399
  d(Xs)/dtime = (Xs_infinity - Xs) / tau_Xs
  Xs_infinity = 1 / (1 + exp((-(V - 1.5)) / 16.7))
  tau_Xs = 1 / (7.19e-05 * (V + 30) / (1 - exp((-0.148) * (V + 30))) + 0.000131 * (V + 30) / (-1 + exp(0.0687 * (V + 30))))
Component Itos
  values: G_tos = 0.02 milliS per microF
  i_tos = G_tos * X_tos * (Y_tos + 0.5 * R_tos) * (V - E_K)
Component Itos_X_gate
  values: X_tos = 0.00401127
  d(X_tos)/dtime = (X_tos_infinity - X_tos) / tau_X_tos
  X_tos_infinity = 1 / (1 + exp((-(V + 3)) / 15))
  tau_X_tos = 9 / (1 + exp((V + 3) / 15)) + 0.5
Component Itos_Y_gate
  values: Y_tos = 0.29352
  d(Y_tos)/dtime = (Y_tos_infinity - Y_tos) / tau_Y_tos
  Y_tos_infinity = 1 / (1 + exp((V + 33.5) / 10))
  tau_Y_tos = 3000 / (1 + exp((V + 60) / 10)) + 30
Component Itos_R_gate
  values: R_tos_other = 0.383431
  R_tos_infinity = 1 / (1 + exp((V + 33.5) / 10))
  tau_R_tos = 2800 / (1 + exp((V + 60) / 10)) + 220
  R_tos = R_tos_infinity
  d(R_tos_other)/dtime = (R_tos_infinity - R_tos) / tau_R_tos
Component Itof
  values: G_tof = 0.06 milliS per microF
  i_tof = G_tof * X_tof * Y_tof * (V - E_K)
Component Itof_X_gate
  values: X_tof = 0.00401121
  d(X_tof)/dtime = (X_tof_infinity - X_tof) / tau_X_tof
  X_tof_infinity = 1 / (1 + exp((-(V + 3)) / 15))
  tau_X_tof = 3.5 * exp(-(V / 30)^2) + 1.5
Component Itof_Y_gate
  values: Y_tof = 0.994631
  d(Y_tof)/dtime = (Y_tof_infinity - Y_tof) / tau_Y_tof
  Y_tof_infinity = 1 / (1 + exp((V + 33.5) / 10))
  tau_Y_tof = 20 / (1 + exp((V + 33.5) / 10)) + 20
Component IK1
  G_K1 = 0.9 * sqrt(Ko / 5.4)
  i_K1 = G_K1 * K1_infinity * (V - E_K)
Component IK1_K1_gate
  K1_infinity = alpha_K1 / (alpha_K1 + beta_K1)
  alpha_K1 = 1.02 / (1 + exp(0.2385 * (V - (E_K + 59.215))))
  beta_K1 = (0.49124 * exp(0.08032 * (V - E_K + 5.476)) + 1 * exp(0.06175 * (V - (E_K + 594.31)))) / (1 + exp((-0.5143) * (V - E_K + 4.753)))
Component IKp
  values: g_Kp = 0.001 milliS per microF
  i_Kp = g_Kp * (V - E_K) / (1 + exp(7.488 - V / 5.98))
Component ICl_Ca
  values: G_Cl = 0.109625 milliS per microF, Kd_ClCa = 0.1 millimolar, Fx_Cl_jct = 0.11, Fx_Cl_SL = 0.89
  i_Cl_Ca = G_Cl * (V - E_Cl) * (Fx_Cl_jct / (1 + Kd_ClCa / Ca_jct) + Fx_Cl_SL / (1 + Kd_ClCa / Ca_SL))
Component IClb
  values: G_ClBk = 0.009 milliS per microF
  i_Clb = G_ClBk * (V - E_Cl)
Component ICaL
  values: PCa = 0.00054 litre per farad millisecond, PNa = 1.5e-08 litre per farad millisecond, PK = 2.7e-07 litre per farad millisecond, Fx_ICaL_jct = 0.9, Fx_ICaL_SL = 0.1, gamma_Cai = 0.341, gamma_Cao = 0.341, gamma_Nai = 0.75, gamma_Nao = 0.75, gamma_Ki = 0.75, gamma_Ko = 0.75, Q10_CaL = 1.8
  Q_CaL = Q10_CaL^((T - 310) / 10)
  temp = d * f * Q_CaL * V * F^2 / (R * T)
  i_CaL_Ca_jct = temp * fCa_jct * Fx_ICaL_jct * PCa * 4 * (gamma_Cai * Ca_jct * exp(2 * V * F / (R * T)) - gamma_Cao * Cao) / (exp(2 * V * F / (R * T)) - 1)
  i_CaL_Na_jct = temp * fCa_jct * Fx_ICaL_jct * PNa * (gamma_Nai * Na_jct * exp(V * F / (R * T)) - gamma_Nao * Nao) / (exp(V * F / (R * T)) - 1)
  i_CaL_Ca_SL = temp * fCa_SL * Fx_ICaL_SL * PCa * 4 * (gamma_Cai * Ca_SL * exp(2 * V * F / (R * T)) - gamma_Cao * Cao) / (exp(2 * V * F / (R * T)) - 1)
  i_CaL_Na_SL = temp * fCa_SL * Fx_ICaL_SL * PNa * (gamma_Nai * Na_SL * exp(V * F / (R * T)) - gamma_Nao * Nao) / (exp(V * F / (R * T)) - 1)
  i_CaL_K = temp * (fCa_SL * Fx_ICaL_SL + fCa_jct * Fx_ICaL_jct) * PK * (gamma_Ki * Ki * exp(V * F / (R * T)) - gamma_Ko * Ko) / (exp(V * F / (R * T)) - 1)
  i_CaL = i_CaL_Ca_SL + i_CaL_Ca_jct + i_CaL_Na_SL + i_CaL_Na_jct + i_CaL_K
Component ICaL_d_gate
  values: d = 6.99753e-06
  d_infinity = 1 / (1 + exp((-(V + 14.5)) / 6))
  tau_d = 1 * d_infinity * (1 - exp((-(V + 14.5)) / 6)) / (0.035 * (V + 14.5))
  d(d)/dtime = (d_infinity - d) / tau_d
Component ICaL_f_gate
  values: f = 1.00068
  f_infinity = 1 / (1 + exp((V + 35.06) / 3.6)) + 0.6 / (1 + exp((50 - V) / 20))
  tau_f = 1 / (0.0197 * exp(-(0.0337 * (V + 14.5))^2) + 0.02)
  d(f)/dtime = (f_infinity - f) / tau_f
Component ICaL_fCa_gate
  values: fCaB_SL = 0.0153529, fCaB_jct = 0.0246092
  fCa_SL = 1 - fCaB_SL
  fCa_jct = 1 - fCaB_jct
  d(fCaB_SL)/dtime = 1.7 * Ca_SL * (1 - fCaB_SL) - 11.9 * fCaB_SL
  d(fCaB_jct)/dtime = 1.7 * Ca_jct * (1 - fCaB_jct) - 11.9 * fCaB_jct
Component INaCa
  values: V_max = 9 microA per microF, Fx_NCX_jct = 0.11, Fx_NCX_SL = 0.89, Q10_NCX = 1.57, K_mNai = 12.29 millimolar, K_mCao = 1.3 millimolar, K_mNao = 87.5 millimolar, K_mCai = 0.00359 millimolar, Kd_act = 0.000256 millimolar, ksat = 0.27, eta = 0.35, HNa = 3
  temp_jct = (exp(eta * V * F / (R * T)) * Na_jct^HNa * Cao - exp((eta - 1) * V * F / (R * T)) * Nao^HNa * Ca_jct) / (1 + ksat * exp((eta - 1) * V * F / (R * T)))
  temp_SL = (exp(eta * V * F / (R * T)) * Na_SL^HNa * Cao - exp((eta - 1) * V * F / (R * T)) * Nao^HNa * Ca_SL) / (1 + ksat * exp((eta - 1) * V * F / (R * T)))
  Q_NCX = Q10_NCX^((T - 310) / 10)
  Ka_SL = 1 / (1 + (Kd_act / Ca_SL)^3)
  Ka_jct = 1 / (1 + (Kd_act / Ca_jct)^3)
  i_NaCa_jct = Fx_NCX_jct * V_max * Ka_jct * Q_NCX * temp_jct / (K_mCai * Nao^HNa * (1 + (Na_jct / K_mNai)^HNa) + K_mNao^HNa * Ca_jct * (1 + Ca_jct / K_mCai) + K_mCao * Na_jct^HNa + Na_jct^HNa * Cao + Nao^HNa * Ca_jct)
  i_NaCa_SL = Fx_NCX_SL * V_max * Ka_SL * Q_NCX * temp_SL / (K_mCai * Nao^HNa * (1 + (Na_SL / K_mNai)^HNa) + K_mNao^HNa * Ca_SL * (1 + Ca_SL / K_mCai) + K_mCao * Na_SL^HNa + Na_SL^HNa * Cao + Nao^HNa * Ca_SL)
  i_NaCa = i_NaCa_jct + i_NaCa_SL
Component ICap
  values: V_max = 2.2e-06 millimolar per millisecond, Fx_SLCaP_jct = 0.11, Fx_SLCaP_SL = 0.89, Q10_SLCaP = 2.35, Km = 0.0005 millimolar, H = 1.6, V_maxAF = 0.0673 microA per microF
  V_maxAF_old = V_max * Vol_cytosol * 2 * F / Cm
  Q_SLCaP = Q10_SLCaP^((T - 310) / 10)
  i_Cap_jct = Q_SLCaP * V_maxAF * Fx_SLCaP_jct / (1 + (Km / Ca_jct)^H)
  i_Cap_SL = Q_SLCaP * V_maxAF * Fx_SLCaP_SL / (1 + (Km / Ca_SL)^H)
  i_Cap = i_Cap_jct + i_Cap_SL
Component ICab
  values: G_CaBk = 0.0002513 milliS per microF, Fx_CaBk_jct = 0.11, Fx_CaBk_SL = 0.89
  i_Cab_jct = G_CaBk * Fx_CaBk_jct * (V - E_Ca_jct)
  i_Cab_SL = G_CaBk * Fx_CaBk_SL * (V - E_Ca_SL)
  i_Cab = i_Cab_SL + i_Cab_jct
Component Jrel_SR
  values: Max_SR = 15, Min_SR = 1, EC50_SR = 0.45 millimolar, R = 0.884674, I = 9.272e-08, O = 7.11264e-07, ks = 25 per millisecond, koCa = 10 per millimolar2 per millisecond, kom = 0.06 per millisecond, kiCa = 0.5 per millimolar per millisecond, kim = 0.005 per millisecond, HSR = 2.5
  kCaSR = Max_SR - (Max_SR - Min_SR) / (1 + (EC50_SR / Ca_SR)^HSR)
  koSRCa = koCa / kCaSR
  kiSRCa = kiCa * kCaSR
  RI = 1 - R - O - I
  d(R)/dtime = kim * RI - kiSRCa * Ca_jct * R - (koSRCa * Ca_jct^2 * R - kom * O)
  d(O)/dtime = koSRCa * Ca_jct^2 * R - kom * O - (kiSRCa * Ca_jct * O - kim * I)
  d(I)/dtime = kiSRCa * Ca_jct * O - kim * I - (kom * I - koSRCa * Ca_jct^2 * RI)
  j_rel_SR = ks * O * (Ca_SR - Ca_jct)
Component Jleak_SR
  values: KSRleak = 5.348e-06 per millisecond
  j_leak_SR = KSRleak * (Ca_SR - Ca_jct)
Component Jpump_SR
  values: V_max = 0.000286 millimolar per millisecond, Q10_SRCaP = 2.6, Kmf = 0.000246 millimolar, Kmr = 1.7 millimolar, H = 1.787
  Q_SRCaP = Q10_SRCaP^((T - 310) / 10)
  j_pump_SR = Q_SRCaP * V_max * Vol_cytosol / Vol_SR * ((Cai / Kmf)^H - (Ca_SR / Kmr)^H) / (1 + (Cai / Kmf)^H + (Ca_SR / Kmr)^H)
Component ion_diffusion
  values: D_Ca_jct_SL = 1.64e-06 dm2 per second, D_Ca_SL_cytosol = 1.22e-06 dm2 per second, D_Na_jct_SL = 1.09e-05 dm2 per second, D_Na_SL_cytosol = 1.79e-05 dm2 per second, x_jct_SL = 0.5 micrometre, x_SL_cytosol = 0.45 micrometre, A_jct_SL = 3.01e-06 cm2, A_SL_cytosol = 0.00013 cm2
  j_Na_jct_SL = D_Na_jct_SL * A_jct_SL / x_jct_SL
  j_Na_SL_cytosol = D_Na_SL_cytosol * A_SL_cytosol / x_SL_cytosol
  j_Ca_jct_SL = D_Ca_jct_SL * A_jct_SL / x_jct_SL
  j_Ca_SL_cytosol = D_Ca_SL_cytosol * A_SL_cytosol / x_SL_cytosol
  j_Na_jct_SL_new = 1.8313e-14
  j_Na_SL_cytosol_new = 1.6386e-12
  j_Ca_jct_SL_new = 8.2413e-13
  j_Ca_SL_cytosol_new = 3.7243e-12
  J_Na_jct_SL = (Na_jct - Na_SL) * j_Na_jct_SL
  J_Na_SL_cytosol = (Na_SL - Nai) * j_Na_SL_cytosol
  J_Ca_jct_SL = (Ca_jct - Ca_SL) * j_Ca_jct_SL
  J_Ca_SL_cytosol = (Ca_SL - Cai) * j_Ca_SL_cytosol
Component Na_buffer
  values: Na_SL = 8.87408 millimolar, Na_jct = 8.87282 millimolar, Na_SL_buf = 0.776121 millimolar, Na_jct_buf = 3.55706 millimolar, Nai = 8.87446 millimolar, Bmax_SL = 1.65 millimolar, Bmax_jct = 3.7 millimolar, kon = 0.0001 per millimolar per millisecond, koff = 0.001 per millisecond
  dNa_jct_buf = kon * Na_jct * (Bmax_jct - Na_jct_buf) - koff * Na_jct_buf
  dNa_SL_buf = kon * Na_SL * (Bmax_SL - Na_SL_buf) - koff * Na_SL_buf
  d(Na_jct_buf)/dtime = dNa_jct_buf
  d(Na_SL_buf)/dtime = dNa_SL_buf
  d(Na_jct)/dtime = (-Cm) * (i_Na_jct + 3 * i_NaCa_jct + i_Nab_jct + 3 * i_NaK_jct + i_CaL_Na_jct) / (Vol_jct * F) - J_Na_jct_SL / Vol_jct - dNa_jct_buf
  d(Na_SL)/dtime = (-Cm) * (i_Na_SL + 3 * i_NaCa_SL + i_Nab_SL + 3 * i_NaK_SL + i_CaL_Na_SL) / (Vol_SL * F) + (J_Na_jct_SL - J_Na_SL_cytosol) / Vol_SL - dNa_SL_buf
  d(Nai)/dtime = J_Na_SL_cytosol / Vol_cytosol
Component Ca_buffer
  values: Ca_SR = 0.545611 millimolar, Ca_SL = 0.000106396 millimolar, Ca_jct = 0.000174843 millimolar, Cai = 8.735e-05 millimolar, Ca_SLB_SL = 0.00986863 millimolar, Ca_SLB_jct = 0.0077808 millimolar, Ca_SLHigh_SL = 0.114439 millimolar, Ca_SLHigh_jct = 0.0775039 millimolar, Ca_Calsequestrin = 1.1865 millimolar, Bmax_SLB_SL = 0.0374 millimolar, Bmax_SLB_jct = 0.0046 millimolar, Bmax_SLHigh_SL = 0.0134 millimolar, Bmax_SLHigh_jct = 0.00165 millimolar, Bmax_Calsequestrin = 0.14 millimolar, kon_SL = 100 per millimolar per millisecond, kon_Calsequestrin = 100 per millimolar per millisecond, koff_SLB = 1.3 per millisecond, koff_SLHigh = 0.03 per millisecond, koff_Calsequestrin = 65 per millisecond
  dCalsequestrin = kon_Calsequestrin * Ca_SR * (Bmax_Calsequestrin * Vol_cytosol / Vol_SR - Ca_Calsequestrin) - koff_Calsequestrin * Ca_Calsequestrin
  d(Ca_Calsequestrin)/dtime = dCalsequestrin
  dCa_SLB_SL = kon_SL * Ca_SL * (Bmax_SLB_SL * Vol_cytosol / Vol_SL - Ca_SLB_SL) - koff_SLB * Ca_SLB_SL
  dCa_SLB_jct = kon_SL * Ca_jct * (Bmax_SLB_jct * Vol_cytosol / Vol_jct - Ca_SLB_jct) - koff_SLB * Ca_SLB_jct
  dCa_SLHigh_SL = kon_SL * Ca_SL * (Bmax_SLHigh_SL * Vol_cytosol / Vol_SL - Ca_SLHigh_SL) - koff_SLHigh * Ca_SLHigh_SL
  dCa_SLHigh_jct = kon_SL * Ca_jct * (Bmax_SLHigh_jct * Vol_cytosol / Vol_jct - Ca_SLHigh_jct) - koff_SLHigh * Ca_SLHigh_jct
  d(Ca_SLB_SL)/dtime = dCa_SLB_SL
  d(Ca_SLB_jct)/dtime = dCa_SLB_jct
  d(Ca_SLHigh_SL)/dtime = dCa_SLHigh_SL
  d(Ca_SLHigh_jct)/dtime = dCa_SLHigh_jct
  dCa_jct_tot_bound = dCa_SLB_jct + dCa_SLHigh_jct
  dCa_SL_tot_bound = dCa_SLB_SL + dCa_SLHigh_SL
  i_Ca_jct_tot = i_CaL_Ca_jct - 2 * i_NaCa_jct + i_Cab_jct + i_Cap_jct
  i_Ca_SL_tot = i_CaL_Ca_SL - 2 * i_NaCa_SL + i_Cab_SL + i_Cap_SL
  d(Ca_SR)/dtime = j_pump_SR - (j_leak_SR * Vol_cytosol / Vol_SR + j_rel_SR) - dCalsequestrin
  d(Ca_jct)/dtime = (-i_Ca_jct_tot) * Cm / (Vol_jct * 2 * F) - J_Ca_jct_SL / Vol_jct + j_rel_SR * Vol_SR / Vol_jct + j_leak_SR * Vol_cytosol / Vol_jct - 1 * dCa_jct_tot_bound
  d(Ca_SL)/dtime = (-i_Ca_SL_tot) * Cm / (Vol_SL * 2 * F) + (J_Ca_jct_SL - J_Ca_SL_cytosol) / Vol_SL - 1 * dCa_SL_tot_bound
  d(Cai)/dtime = (-j_pump_SR) * Vol_SR / Vol_cytosol + J_Ca_SL_cytosol / Vol_cytosol - 1 * dCa_cytosol_tot_bound
Component cytosolic_Ca_buffer
  values: Ca_TroponinC = 0.00896374 millimolar, Ca_TroponinC_Ca_Mg = 0.117995 millimolar, Mg_TroponinC_Ca_Mg = 0.0103377 millimolar, Ca_Calmodulin = 0.000295961 millimolar, Ca_Myosin = 0.00198467 millimolar, Mg_Myosin = 0.137498 millimolar, Ca_SRB = 0.00217711 millimolar, Bmax_TroponinC = 0.07 millimolar, Bmax_TroponinC_Ca_Mg_Ca = 0.14 millimolar, Bmax_TroponinC_Ca_Mg_Mg = 0.14 millimolar, Bmax_Calmodulin = 0.024 millimolar, Bmax_Myosin_Ca = 0.14 millimolar, Bmax_Myosin_Mg = 0.14 millimolar, Bmax_SRB = 0.019 millimolar, kon_TroponinC = 32.7 per millimolar per millisecond, kon_TroponinC_Ca_Mg_Ca = 2.37 per millimolar per millisecond, kon_TroponinC_Ca_Mg_Mg = 0.003 per millimolar per millisecond, kon_Calmodulin = 34 per millimolar per millisecond, kon_Myosin_Ca = 13.8 per millimolar per millisecond, kon_Myosin_Mg = 0.0157 per millimolar per millisecond, kon_SRB = 100 per millimolar per millisecond, koff_TroponinC = 0.0196 per millisecond, koff_TroponinC_Ca_Mg_Ca = 3.2e-05 per millisecond, koff_TroponinC_Ca_Mg_Mg = 0.00333 per millisecond, koff_Calmodulin = 0.238 per millisecond, koff_Myosin_Ca = 0.00046 per millisecond, koff_Myosin_Mg = 5.7e-05 per millisecond, koff_SRB = 0.06 per millisecond
  dCa_TroponinC = kon_TroponinC * Cai * (Bmax_TroponinC - Ca_TroponinC) - koff_TroponinC * Ca_TroponinC
  dCa_TroponinC_Ca_Mg = kon_TroponinC_Ca_Mg_Ca * Cai * (Bmax_TroponinC_Ca_Mg_Ca - (Ca_TroponinC_Ca_Mg + Mg_TroponinC_Ca_Mg)) - koff_TroponinC_Ca_Mg_Ca * Ca_TroponinC_Ca_Mg
  dMg_TroponinC_Ca_Mg = kon_TroponinC_Ca_Mg_Mg * Mgi * (Bmax_TroponinC_Ca_Mg_Mg - (Ca_TroponinC_Ca_Mg + Mg_TroponinC_Ca_Mg)) - koff_TroponinC_Ca_Mg_Mg * Mg_TroponinC_Ca_Mg
  dCa_Calmodulin = kon_Calmodulin * Cai * (Bmax_Calmodulin - Ca_Calmodulin) - koff_Calmodulin * Ca_Calmodulin
  dCa_Myosin = kon_Myosin_Ca * Cai * (Bmax_Myosin_Ca - (Ca_Myosin + Mg_Myosin)) - koff_Myosin_Ca * Ca_Myosin
  dMg_Myosin = kon_Myosin_Mg * Mgi * (Bmax_Myosin_Mg - (Ca_Myosin + Mg_Myosin)) - koff_Myosin_Mg * Mg_Myosin
  dCa_SRB = kon_SRB * Cai * (Bmax_SRB - Ca_SRB) - koff_SRB * Ca_SRB
  dCa_cytosol_tot_bound = dCa_TroponinC + dCa_TroponinC_Ca_Mg + dMg_TroponinC_Ca_Mg + dCa_Calmodulin + dCa_Myosin + dMg_Myosin + dCa_SRB
  d(Ca_TroponinC)/dtime = dCa_TroponinC
  d(Ca_TroponinC_Ca_Mg)/dtime = dCa_TroponinC_Ca_Mg
  d(Mg_TroponinC_Ca_Mg)/dtime = dMg_TroponinC_Ca_Mg
  d(Ca_Calmodulin)/dtime = dCa_Calmodulin
  d(Ca_Myosin)/dtime = dCa_Myosin
  d(Mg_Myosin)/dtime = dMg_Myosin
  d(Ca_SRB)/dtime = dCa_SRB
Component indo_fluo_Ca_buffer_not_connected
  values: Indo1 = 0 millimolar, Fluo3 = 0 millimolar, Ca_Indo1_Cytosol = 0 millimolar, Ca_Indo1_SL = 0 millimolar, Ca_Indo1_jct = 0 millimolar, Ca_Fluo3_Cytosol = 0 millimolar, Ca_Fluo3_SL = 0 millimolar, Ca_Fluo3_jct = 0 millimolar, Bmax_Indo1_Cytosol = 0.025 millimolar, Bmax_Indo1_SL = 0.00077 millimolar, Bmax_Indo1_jct = 2e-05 millimolar, Bmax_Fluo3_Cytosol = 0.025 millimolar, Bmax_Fluo3_SL = 0.00077 millimolar, Bmax_Fluo3_jct = 2e-05 millimolar, kon_Indo1 = 100 per millimolar2 per millisecond, kon_Fluo3 = 100 per millimolar2 per millisecond, koff_Indo1 = 0.06 per millisecond, koff_Fluo3 = 0.11 per millisecond
  Indo1Bound = Ca_Indo1_Cytosol + Ca_Indo1_jct * Vol_jct / Vol_cytosol + Ca_Indo1_SL * Vol_SL / Vol_cytosol
  Fluo3Bound = Ca_Fluo3_Cytosol + Ca_Fluo3_jct * Vol_jct / Vol_cytosol + Ca_Fluo3_SL * Vol_SL / Vol_cytosol
  dCa_Indo1_Cytosol = kon_Indo1 * (Indo1 - Indo1Bound) * Cai * (Bmax_Indo1_Cytosol - Ca_Indo1_Cytosol) - koff_Indo1 * Ca_Indo1_Cytosol
  dCa_Indo1_jct = kon_Indo1 * (Indo1 - Indo1Bound) * Ca_jct * (Bmax_Indo1_jct * Vol_cytosol / Vol_jct - Ca_Indo1_jct) - koff_Indo1 * Ca_Indo1_jct
  dCa_Indo1_SL = kon_Indo1 * (Indo1 - Indo1Bound) * Ca_SL * (Bmax_Indo1_SL * Vol_cytosol / Vol_SL - Ca_Indo1_SL) - koff_Indo1 * Ca_Indo1_SL
  dCa_Fluo3_Cytosol = kon_Fluo3 * (Fluo3 - Fluo3Bound) * Cai * (Bmax_Fluo3_Cytosol - Ca_Fluo3_Cytosol) - koff_Fluo3 * Ca_Fluo3_Cytosol
  dCa_Fluo3_jct = kon_Fluo3 * (Fluo3 - Fluo3Bound) * Ca_jct * (Bmax_Fluo3_jct * Vol_cytosol / Vol_jct - Ca_Fluo3_jct) - koff_Fluo3 * Ca_Fluo3_jct
  dCa_Fluo3_SL = kon_Fluo3 * (Fluo3 - Fluo3Bound) * Ca_SL * (Bmax_Fluo3_SL * Vol_cytosol / Vol_SL - Ca_Fluo3_SL) - koff_Fluo3 * Ca_Fluo3_SL
  d(Ca_Indo1_Cytosol)/dtime = dCa_Indo1_Cytosol
  d(Ca_Indo1_SL)/dtime = dCa_Indo1_SL
  d(Ca_Indo1_jct)/dtime = dCa_Indo1_jct
  d(Ca_Fluo3_Cytosol)/dtime = dCa_Fluo3_Cytosol
  d(Ca_Fluo3_SL)/dtime = dCa_Fluo3_SL
  d(Ca_Fluo3_jct)/dtime = dCa_Fluo3_jct

This is A mathematical treatment of integrated Ca dynamics within the ventricular myocyte (CellML model, repository ModelEngineering/ExplorerSB).

Publication: PMID 15347581

This is the original version of this model, replete with the typographical errors contained in the publication. This model is not able to replicate the published output.
ABSTRACT: We have developed a detailed mathematical model for Ca2+ handling and ionic currents in the rabbit ventricular myocyte. The objective was to develop a model that: 1), accurately reflects Ca-dependent Ca release; 2), uses realistic parameters, particularly those that concern Ca transport from the cytosol; 3), comes to steady state; 4), simulates basic excitation-contraction coupling phenomena; and 5), runs on a normal desktop computer. The model includes the following novel features: 1), the addition of a subsarcolemmal compartment to the other two commonly formulated cytosolic compartments (junctional and bulk) because ion channels in the membrane sense ion concentrations that differ from bulk; 2), the use of realistic cytosolic Ca buffering parameters; 3), a reversible sarcoplasmic reticulum (SR) Ca pump; 4), a scheme for Na-Ca exchange transport that is [Na]i dependent and allosterically regulated by [Ca]i; and 5), a practical model of SR Ca release including both inactivation/adaptation and SR Ca load dependence. The data describe normal electrical activity and Ca handling characteristics of the cardiac myocyte and the SR Ca load dependence of these processes. The model includes a realistic balance of Ca removal mechanisms (e.g., SR Ca pump versus Na-Ca exchange), and the phenomena of rest decay and frequency-dependent inotropy. A particular emphasis is placed upon reproducing the nonlinear dependence of gain and fractional SR Ca release upon SR Ca load. We conclude that this model is more robust than many previously existing models and reproduces many experimental results using parameters based largely on experimental measurements in myocytes.
The complete original paper reference is cited below:
A mathematical treatment of integrated Ca dynamics within the ventricular myocyte, Thomas R. Shannon, Fei Wang, Jose Puglisi, Christopher Weber and Donald M. Bers, 2004,Biophysical Journal, 87, 3351-3371.PubMed ID: 15347581